Cald1 (MGI:MGI:88250)
Organism: Mus musculus
Type: Gene Ontology causal activity model

Annotated activities:
- Cald1 has actin binding [PMID 2909534]
- Cald1 acts causally upstream of or within regulation of smooth muscle contraction [PMID 2909534]
Other statements:
- Cald1 (located in actin cap) [PMID 2909534]
- Cald1 (located in membrane) [PMID 2909534]